A mathematical model (Homo sapiens)

Compartments: Lysosome (size 1) GO:0005764; M/autophagy&OtherLysDegrPath (size 1) GO:0005776; Cytosol (size 1) GO:0005829

Species
- Lamp2a: symbol s51; in Lysosome; initial 200; UniProt P13473 LAMP2
- WTasyn [Lysosome]: symbol s52; initial 0; UniProt P37840 SNCA
- WTasyn2 [Lysosome]: symbol s53; initial 0; UniProt P37840 SNCA
- WTasyndegr: symbol s78; in Lysosome; initial 0; UniProt P37840 SNCA
- WTasyn2degr: symbol s85; in Lysosome; initial 0; UniProt P37840 SNCA
- WTasyn2merCMADegr: symbol s211; in Lysosome; initial 0; UniProt P37840 SNCA; UniProt P13473 LAMP2
- WTasynCMADegr: symbol s213; in Lysosome; initial 0; UniProt P13473 LAMP2; UniProt P37840 SNCA
- DopModWTasyn2merOnLamp: symbol s482; in Lysosome; initial 0; UniProt P37840 SNCA; CHEBI:18243; UniProt P13473 LAMP2
- DopModWTasyn3merOnLamp: symbol s483; in Lysosome; initial 0; UniProt P37840 SNCA; UniProt P13473 LAMP2; CHEBI:18243
- DopModWTasyn4merOnLamp: symbol s484; in Lysosome; initial 0; UniProt P37840 SNCA; UniProt P13473 LAMP2; CHEBI:18243
- DopModWTasyn7merOnLamp: symbol s489; in Lysosome; initial 0; UniProt P37840 SNCA; UniProt P13473 LAMP2; CHEBI:18243
- DopModWTasyn6merOnLamp: symbol s490; in Lysosome; initial 0; UniProt P37840 SNCA; CHEBI:18243; UniProt P13473 LAMP2
- DopModWTasyn5merOnLamp: symbol s491; in Lysosome; initial 0; UniProt P13473 LAMP2; CHEBI:18243; UniProt P37840 SNCA
- DopModWTasyn8merOnLamp: symbol s492; in Lysosome; initial 0; UniProt P37840 SNCA; CHEBI:18243; UniProt P13473 LAMP2
- DopModWTasyn9merOnLamp: symbol s493; in Lysosome; initial 0; UniProt P13473 LAMP2; UniProt P37840 SNCA; CHEBI:18243
- WTasyn3merOnLamp: symbol s494; in Lysosome; initial 0; UniProt P13473 LAMP2; UniProt P37840 SNCA
- WTasyn4merOnLamp: symbol s495; in Lysosome; initial 0; UniProt P13473 LAMP2; UniProt P37840 SNCA
- WTasyn5merOnLamp: symbol s496; in Lysosome; initial 0; UniProt P37840 SNCA; UniProt P13473 LAMP2
- WTasyn6merOnLamp: symbol s498; in Lysosome; initial 0; UniProt P13473 LAMP2; UniProt P37840 SNCA
- WTasyn7merOnLamp: symbol s499; in Lysosome; initial 0; UniProt P13473 LAMP2; UniProt P37840 SNCA
- WTasyn8merOnLamp: symbol s500; in Lysosome; initial 0; UniProt P37840 SNCA; UniProt P13473 LAMP2
- WTasyn9merOnLamp: symbol s501; in Lysosome; initial 0; UniProt P37840 SNCA; UniProt P13473 LAMP2
- DopModWTasynOnLamp: symbol s536; in Lysosome; initial 0; CHEBI:18243; UniProt P37840 SNCA; UniProt P13473 LAMP2
- WTasyn2merM/Adegr: symbol s107; in M/autophagy&OtherLysDegrPath; initial 0; UniProt P37840 SNCA
- WTasyn3merM/Adegr: symbol s108; in M/autophagy&OtherLysDegrPath; initial 0; UniProt P37840 SNCA
- WTasyn4merM/Adegrr: symbol s109; in M/autophagy&OtherLysDegrPath; initial 0; UniProt P37840 SNCA
- WTasyn5merM/Adegr: symbol s110; in M/autophagy&OtherLysDegrPath; initial 0; UniProt P37840 SNCA
- WTasyn6merM/Adegr: symbol s111; in M/autophagy&OtherLysDegrPath; initial 0; UniProt P37840 SNCA
- WTasyn7merM/Adegr: symbol s112; in M/autophagy&OtherLysDegrPath; initial 0; UniProt P37840 SNCA
- WTasyn8merM/Adegr: symbol s113; in M/autophagy&OtherLysDegrPath; initial 0; UniProt P37840 SNCA
- DopModWTasyn2merM/Adegr: symbol s445; in M/autophagy&OtherLysDegrPath; initial 0; CHEBI:18243; UniProt P37840 SNCA
- DopModWTasyn3merM/Adegr: symbol s446; in M/autophagy&OtherLysDegrPath; initial 0; UniProt P37840 SNCA; CHEBI:18243
- DopModWTasyn4merM/Adegr: symbol s447; in M/autophagy&OtherLysDegrPath; initial 0; UniProt P37840 SNCA; CHEBI:18243
- DopModWTasyn6merM/Adegr: symbol s448; in M/autophagy&OtherLysDegrPath; initial 0; UniProt P37840 SNCA; CHEBI:18243
- DopModWTasyn8merM/Adegr: symbol s451; in M/autophagy&OtherLysDegrPath; initial 0; UniProt P37840 SNCA; CHEBI:18243
- WTasyn4 [M/autophagy&OtherLysDegrPath]: symbol s517; initial 0; UniProt P37840 SNCA
- WTasyn5 [M/autophagy&OtherLysDegrPath]: symbol s518; initial 0; UniProt P37840 SNCA
- WTasyn6 [M/autophagy&OtherLysDegrPath]: symbol s519; initial 0; UniProt P37840 SNCA
- WTasyn3 [M/autophagy&OtherLysDegrPath]: symbol s520; initial 0; UniProt P37840 SNCA
- WTasyn2 [M/autophagy&OtherLysDegrPath]: symbol s521; initial 0; UniProt P37840 SNCA
- WTasyn7 [M/autophagy&OtherLysDegrPath]: symbol s522; initial 0; UniProt P37840 SNCA
- WTasyn8 [M/autophagy&OtherLysDegrPath]: symbol s523; initial 0; UniProt P37840 SNCA
- DopModWTasyn7merM/Adegr: symbol s524; in M/autophagy&OtherLysDegrPath; initial 0; CHEBI:18243; UniProt P37840 SNCA
- DopModWTasyn8 [M/autophagy&OtherLysDegrPath]: symbol s525; initial 0; UniProt P37840 SNCA; CHEBI:18243
- DopModWTasyn7 [M/autophagy&OtherLysDegrPath]: symbol s526; initial 0; UniProt P37840 SNCA; CHEBI:18243
- DopModWTasyn6 [M/autophagy&OtherLysDegrPath]: symbol s528; initial 0; CHEBI:18243; UniProt P37840 SNCA
- DopModWTasyn5 [M/autophagy&OtherLysDegrPath]: symbol s529; initial 0; UniProt P37840 SNCA; CHEBI:18243
- DopModWTasyn4 [M/autophagy&OtherLysDegrPath]: symbol s530; initial 0; CHEBI:18243; UniProt P37840 SNCA
- DopModWTasyn3 [M/autophagy&OtherLysDegrPath]: symbol s531; initial 0; UniProt P37840 SNCA; CHEBI:18243
- WTasyn [M/autophagy&OtherLysDegrPath]: symbol s533; initial 0; UniProt P37840 SNCA
- DopModWTasyn [M/autophagy&OtherLysDegrPath]: symbol s535; initial 0; CHEBI:18243; UniProt P37840 SNCA
- DopModWTasyn2 [M/autophagy&OtherLysDegrPath]: symbol s527; initial 0; UniProt P37840 SNCA; CHEBI:18243
- DopModWTasyn5 [Cytosol]: symbol s1; initial 8; UniProt P37840 SNCA; CHEBI:18243
- DopModWTasyn4 [Cytosol]: symbol s2; initial 8; CHEBI:18243; UniProt P37840 SNCA
- SOURCE: symbol s3; in Cytosol; initial 1; fixed; GO:0006412; GO:0006351
- DopModWTasyn3 [Cytosol]: symbol s5; initial 8; CHEBI:18243; UniProt P37840 SNCA
- DopModWTasyn2 [Cytosol]: symbol s6; initial 0; CHEBI:18243; UniProt P37840 SNCA
- DopModWTasyn [Cytosol]: symbol s7; initial 953; UniProt P37840 SNCA
- WTasyn [Cytosol]: symbol s17; initial 1650; UniProt P37840 SNCA
- WTasyn2 [Cytosol]: symbol s18; initial 22; UniProt P37840 SNCA
- WTasyn3 [Cytosol]: symbol s20; initial 8; UniProt P37840 SNCA
- DopModWTasyn6 [Cytosol]: symbol s21; initial 8; UniProt P37840 SNCA; CHEBI:18243
- Dopamine: symbol s22; in Cytosol; initial 750; CHEBI:18243
- WTasyn5 [Cytosol]: symbol s23; initial 8; UniProt P37840 SNCA
- WTasyn4 [Cytosol]: symbol s24; initial 8; UniProt P37840 SNCA
- DopModWTasyn7 [Cytosol]: symbol s25; initial 8; CHEBI:18243; UniProt P37840 SNCA
- DopModWTasyn8 [Cytosol]: symbol s26; initial 8; UniProt P37840 SNCA; CHEBI:18243
- DopModWTasyn9: symbol s27; in Cytosol; initial 8; UniProt P37840 SNCA; CHEBI:18243
- WTasyn9: symbol s29; in Cytosol; initial 8; UniProt P37840 SNCA
- WTasyn8 [Cytosol]: symbol s30; initial 8; UniProt P37840 SNCA
- WTasyn7 [Cytosol]: symbol s31; initial 8; UniProt P37840 SNCA
- WTasyn6 [Cytosol]: symbol s32; initial 8; UniProt P37840 SNCA
- HigherWTasynSPC: symbol s33; in Cytosol; initial 0; UniProt P37840 SNCA
- Proteasome: symbol s35; in Cytosol; initial 1500; GO:0000502
- Dopamine_degraded: symbol s200; in Cytosol; initial 0; CHEBI:18243
- ProtWTasyn3: symbol s381; in Cytosol; initial 0; UniProt P37840 SNCA; GO:0000502
- ProtWTasyn4: symbol s383; in Cytosol; initial 0; UniProt P37840 SNCA; GO:0000502
- ProtWTasyn5: symbol s385; in Cytosol; initial 0; UniProt P37840 SNCA; GO:0000502
- ProtWTasyn6: symbol s387; in Cytosol; initial 0; UniProt P37840 SNCA; GO:0000502
- ProtWTasyn7: symbol s389; in Cytosol; initial 0; GO:0000502; UniProt P37840 SNCA
- ProtWTasyn8: symbol s391; in Cytosol; initial 0; UniProt P37840 SNCA; GO:0000502
- ProtWTasyn9: symbol s393; in Cytosol; initial 0; UniProt P37840 SNCA; GO:0000502
- ProtDopModWTasyn3: symbol s473; in Cytosol; initial 0; UniProt P37840 SNCA; CHEBI:18243; GO:0000502
- ProtDopModWTasyn4: symbol s474; in Cytosol; initial 0; UniProt P37840 SNCA; CHEBI:18243; GO:0000502
- ProtDopModWTasyn5: symbol s475; in Cytosol; initial 0; UniProt P37840 SNCA; CHEBI:18243; GO:0000502
- ProtDopModWTasyn6: symbol s476; in Cytosol; initial 0; GO:0000502; CHEBI:18243; UniProt P37840 SNCA
- ProtDopModWTasyn7: symbol s477; in Cytosol; initial 0; CHEBI:18243; GO:0000502; UniProt P37840 SNCA
- ProtDopModWTasyn8: symbol s478; in Cytosol; initial 0; UniProt P37840 SNCA; GO:0000502; CHEBI:18243
- ProtDopModWTasyn9: symbol s479; in Cytosol; initial 0; GO:0000502; CHEBI:18243; UniProt P37840 SNCA
- ProtWTasynHigherSPC: symbol s502; in Cytosol; initial 0; UniProt P37840 SNCA; GO:0000502

Reactions
1. WTasynSynthesis: SOURCE => WTasyn [Cytosol]
   modifier: SOURCE
   rate = c1 * k1 * s3
   with k1 = 0.0294219
   GO:0006412, GO:0006351
2. DopProduction: SOURCE => Dopamine
   modifier: SOURCE
   rate = c1 * k1 * s3
   with k1 = 0.0791823
   GO:0042416
3. 2merForm: 2 WTasyn [Cytosol] => WTasyn2 [Cytosol]
   modifier: WTasyn [Cytosol]
   rate = c1 * k_2merForm * s17^2
   GO:0051259
4. WTasynDopModification: WTasyn [Cytosol] + Dopamine => DopModWTasyn [Cytosol]
   modifiers: WTasyn [Cytosol], Dopamine
   rate = c1 * k1 * s17 * s22
   with k1 = 6.74768e-07
   GO:0032460, GO:0006461
5. WTasynLampBind: WTasyn [Cytosol] + Lamp2a => WTasyndegr
   modifiers: WTasyn [Cytosol], Lamp2a
   rate = k_WTasyn1_2merBindOnLamp * s17 * s51
   GO:0005102, GO:0006622
6. AutophagosomeUptakeWTasyn2mer: WTasyn2 [Cytosol] => WTasyn2 [M/autophagy&OtherLysDegrPath]
   modifier: WTasyn2 [Cytosol]
   rate = k_OligAutophagUptake * s18
   GO:0016236
7. 3merForm: WTasyn2 [Cytosol] + WTasyn [Cytosol] => WTasyn3 [Cytosol]
   modifiers: WTasyn2 [Cytosol], WTasyn [Cytosol]
   rate = c1 * k_OligomerForm * s18 * s17
   GO:0051259
8. WTasyn2LampBind: WTasyn2 [Cytosol] + Lamp2a => WTasyn2degr
   modifiers: WTasyn2 [Cytosol], Lamp2a
   rate = k_WTasyn1_2merBindOnLamp * s18 * s51
   GO:0005102, GO:0006622
9. AutophagosomeUptakeWTasyn3mer: WTasyn3 [Cytosol] => WTasyn3 [M/autophagy&OtherLysDegrPath]
   modifier: WTasyn3 [Cytosol]
   rate = k_OligAutophagUptake * s20
   GO:0016236
10. 4merForm: WTasyn3 [Cytosol] + WTasyn [Cytosol] => WTasyn4 [Cytosol]
   modifiers: WTasyn3 [Cytosol], WTasyn [Cytosol]
   rate = c1 * k_OligomerForm * s20 * s17
   GO:0051529
11. 3merProtBind: WTasyn3 [Cytosol] + Proteasome => ProtWTasyn3
   modifiers: WTasyn3 [Cytosol], Proteasome
   rate = c1 * k_ProteasomeBind * s20 * s35
   GO:0070628, GO:1901799, GO:0010498
12. AutophagosomeUptakeWTasyn4mer: WTasyn4 [Cytosol] => WTasyn4 [M/autophagy&OtherLysDegrPath]
   modifier: WTasyn4 [Cytosol]
   rate = k_OligAutophagUptake * s24
   GO:0016236
13. 5merForm: WTasyn4 [Cytosol] + WTasyn [Cytosol] => WTasyn5 [Cytosol]
   modifiers: WTasyn4 [Cytosol], WTasyn [Cytosol]
   rate = c1 * k_OligomerForm * s24 * s17
   GO:0051259
14. 4merProtBind: WTasyn4 [Cytosol] + Proteasome => ProtWTasyn4
   modifiers: WTasyn4 [Cytosol], Proteasome
   rate = c1 * k_ProteasomeBind * s24 * s35
   GO:0010498, GO:1901799, GO:0070628
15. AutophagosomeUptakeWTasyn5mer: WTasyn5 [Cytosol] => WTasyn5 [M/autophagy&OtherLysDegrPath]
   modifier: WTasyn5 [Cytosol]
   rate = k_OligAutophagUptake * s23
   GO:0016236
16. 6merForm: WTasyn5 [Cytosol] + WTasyn [Cytosol] => WTasyn6 [Cytosol]
   modifiers: WTasyn5 [Cytosol], WTasyn [Cytosol]
   rate = c1 * k_OligomerForm * s23 * s17
   GO:0051259
17. 5merProtBind: WTasyn5 [Cytosol] + Proteasome => ProtWTasyn5
   modifiers: WTasyn5 [Cytosol], Proteasome
   rate = c1 * k_ProteasomeBind * s23 * s35
   GO:0070628, GO:1901799, GO:0010498
18. WTasyn5merBindOnLamp: WTasyn5 [Cytosol] + Lamp2a => WTasyn5merOnLamp
   modifiers: WTasyn5 [Cytosol], Lamp2a
   rate = k_WTOligBindOnLamp * s23 * s51
   GO:0005102
19. AutophagosomeUptakeWTasyn6mer: WTasyn6 [Cytosol] => WTasyn6 [M/autophagy&OtherLysDegrPath]
   modifier: WTasyn6 [Cytosol]
   rate = k_OligAutophagUptake * s32
   GO:0016236
20. 7merForm: WTasyn6 [Cytosol] + WTasyn [Cytosol] => WTasyn7 [Cytosol]
   modifiers: WTasyn6 [Cytosol], WTasyn [Cytosol]
   rate = c1 * k_OligomerForm * s32 * s17
   GO:0051259
21. 6merProtBind: WTasyn6 [Cytosol] + Proteasome => ProtWTasyn6
   modifiers: WTasyn6 [Cytosol], Proteasome
   rate = c1 * k_ProteasomeBind * s32 * s35
   GO:0010498, GO:0070628, GO:1901799
22. AutophagosomeUptakeWTasyn7mer: WTasyn7 [Cytosol] => WTasyn7 [M/autophagy&OtherLysDegrPath]
   modifier: WTasyn7 [Cytosol]
   rate = k_OligAutophagUptake * s31
   GO:0016236
23. 8merForm: WTasyn7 [Cytosol] + WTasyn [Cytosol] => WTasyn8 [Cytosol]
   modifiers: WTasyn7 [Cytosol], WTasyn [Cytosol]
   rate = c1 * k_OligomerForm * s31 * s17
   GO:0051259
24. 7merProtBind: WTasyn7 [Cytosol] + Proteasome => ProtWTasyn7
   modifiers: WTasyn7 [Cytosol], Proteasome
   rate = c1 * k_ProteasomeBind * s31 * s35
   GO:0070628, GO:1901799, GO:0010498
25. WTasyn7merBindOnLamp: WTasyn7 [Cytosol] + Lamp2a => WTasyn7merOnLamp
   modifiers: WTasyn7 [Cytosol], Lamp2a
   rate = k_WTOligBindOnLamp * s31 * s51
   GO:0005102
26. AutophagosomeUptakeWTasyn8mer: WTasyn8 [Cytosol] => WTasyn8 [M/autophagy&OtherLysDegrPath]
   modifier: WTasyn8 [Cytosol]
   rate = k_OligAutophagUptake * s30
   GO:0016236
27. 9merForm: WTasyn8 [Cytosol] + WTasyn [Cytosol] => WTasyn9
   modifiers: WTasyn8 [Cytosol], WTasyn [Cytosol]
   rate = c1 * k_OligomerForm * s30 * s17
   GO:0051259
28. 8merProtBind: WTasyn8 [Cytosol] + Proteasome => ProtWTasyn8
   modifiers: WTasyn8 [Cytosol], Proteasome
   rate = c1 * k_ProteasomeBind * s30 * s35
   GO:1901799, GO:0010498, GO:0070628
29. 9merProtBind: WTasyn9 + Proteasome => ProtWTasyn9
   modifiers: WTasyn9, Proteasome
   rate = c1 * k_ProteasomeBind * s29 * s35
   GO:0010498, GO:1901799, GO:0070628
30. WTasyn9merBindOnLamp: WTasyn9 + Lamp2a => WTasyn9merOnLamp
   modifiers: WTasyn9, Lamp2a
   rate = k_WTOligBindOnLamp * s29 * s51
   GO:0005102
31. DopamineDegr: Dopamine => Dopamine_degraded
   modifier: Dopamine
   rate = c1 * k1 * s22
   with k1 = 0.00679501
   GO:0042240
32. DopMod2merForm: 2 DopModWTasyn [Cytosol] => DopModWTasyn2 [Cytosol]
   modifier: DopModWTasyn [Cytosol]
   rate = c1 * k_2merForm * s7^2
   GO:0035786
33. DopWTasyn2merFormOnLamp: DopModWTasyn [Cytosol] + DopModWTasynOnLamp => DopModWTasyn2merOnLamp
   modifiers: DopModWTasyn [Cytosol], DopModWTasynOnLamp
   rate = k_2merForm * s7 * s536
   GO:0035786
34. DopWTasyn7merFormOnLamp: DopModWTasyn [Cytosol] + DopModWTasyn6merOnLamp => DopModWTasyn7merOnLamp
   modifiers: DopModWTasyn [Cytosol], DopModWTasyn6merOnLamp
   rate = k_OligomerForm * s7 * s490
   GO:0035786
35. DopWTasyn8merFormOnLamp: DopModWTasyn [Cytosol] + DopModWTasyn7merOnLamp => DopModWTasyn8merOnLamp
   modifiers: DopModWTasyn [Cytosol], DopModWTasyn7merOnLamp
   rate = k_OligomerForm * s7 * s489
   GO:0035786
36. DopWTasyn9merFormOnLamp: DopModWTasyn [Cytosol] + DopModWTasyn8merOnLamp => DopModWTasyn9merOnLamp
   modifiers: DopModWTasyn [Cytosol], DopModWTasyn8merOnLamp
   rate = k_OligomerForm * s7 * s492
   GO:0035786
37. WTasynLysosUptake: WTasyndegr => Lamp2a + WTasyn [Lysosome]
   modifier: WTasyndegr
   rate = c3 * k1 * s78
   with k1 = 0.00999558
   GO:0006914
38. WTasyn2LysosUptake: WTasyn2degr => Lamp2a + WTasyn2 [Lysosome]
   modifier: WTasyn2degr
   rate = c3 * k1 * s85
   with k1 = 0.00995312
   GO:0006914
39. M/autophagyWTasyn4Degr: WTasyn4 [M/autophagy&OtherLysDegrPath] => WTasyn4merM/Adegrr
   modifier: WTasyn4 [M/autophagy&OtherLysDegrPath]
   rate = c2 * k_M_autophagyDegr * s517
   GO:0016236
40. M/autophagyWTasyn8Degr: WTasyn8 [M/autophagy&OtherLysDegrPath] => WTasyn8merM/Adegr
   modifier: WTasyn8 [M/autophagy&OtherLysDegrPath]
   rate = c2 * k_M_autophagyDegr * s523
   GO:0016236
41. M/autophagyWTasyn3Degr: WTasyn3 [M/autophagy&OtherLysDegrPath] => WTasyn3merM/Adegr
   modifier: WTasyn3 [M/autophagy&OtherLysDegrPath]
   rate = c2 * k_M_autophagyDegr * s520
   GO:0016236
42. M/autophagyWTasyn2Degr: WTasyn2 [M/autophagy&OtherLysDegrPath] => WTasyn2merM/Adegr
   modifier: WTasyn2 [M/autophagy&OtherLysDegrPath]
   rate = c2 * k_M_autophagyDegr * s521
   GO:0016236
43. M/autophagyWTasyn7Degr: WTasyn7 [M/autophagy&OtherLysDegrPath] => WTasyn7merM/Adegr
   modifier: WTasyn7 [M/autophagy&OtherLysDegrPath]
   rate = c2 * k_M_autophagyDegr * s522
   GO:0016236
44. M/autophagyWTasyn5Degr: WTasyn5 [M/autophagy&OtherLysDegrPath] => WTasyn5merM/Adegr
   modifier: WTasyn5 [M/autophagy&OtherLysDegrPath]
   rate = c2 * k_M_autophagyDegr * s518
   GO:0016236
45. M/autophagyWTasyn6Degr: WTasyn6 [M/autophagy&OtherLysDegrPath] => WTasyn6merM/Adegr
   modifier: WTasyn6 [M/autophagy&OtherLysDegrPath]
   rate = c2 * k_M_autophagyDegr * s519
   GO:0016236
46. AggregForm: WTasyn9 + WTasyn [Cytosol] => HigherWTasynSPC
   modifiers: WTasyn9, WTasyn [Cytosol]
   rate = c1 * k_OligomerForm * s29 * s17
   GO:0070841

This is Ouzounoglou2014 - Modeling of alpha-synuclein effects on neuronal homeostasis (BioModels BIOMD0000000559).

Organism: Homo sapiens
Publication: PMID 24885905
Annotated as: GO:0006914, GO:0030163, GO:0042053, GO:0070841

Ouzounoglou2014 - Modeling of alpha-synuclein effects on neuronal homeostasis
This model is described in the article:
In silico modeling of the effects of alpha-synuclein oligomerization on dopaminergic neuronal homeostasis.
Ouzounoglou E, Kalamatianos D, Emmanouilidou E, Xilouri M, Stefanis L, Vekrellis K, Manolakos ES.
BMC Syst Biol 2014; 8: 54
Abstract:
BACKGROUND: Alpha-synuclein (ASYN) is central in Parkinson's disease (PD) pathogenesis. Converging pieces of evidence suggest that the levels of ASYN expression play a critical role in both familial and sporadic Parkinson's disease. ASYN fibrils are the main component of inclusions called Lewy Bodies (LBs) which are found mainly in the surviving neurons of the substantia nigra. Despite the accumulated knowledge regarding the involvement of ASYN in molecular mechanisms underlying the development of PD, there is much information missing which prevents understanding the causes of the disease and how to stop its progression. RESULTS: Using a Systems Biology approach, we develop a biomolecular reactions model that describes the intracellular ASYN dynamics in relation to overexpression, post-translational modification, oligomerization and degradation of the protein. Especially for the proteolysis of ASYN, the model takes into account the biological knowledge regarding the contribution of Chaperone Mediated Autophagy (CMA), macro-autophagic and proteasome pathways in the protein's degradation. Importantly, inhibitory phenomena, caused by ASYN, concerning CMA (more specifically the lysosomal-associated membrane protein 2a, abbreviated as Lamp2a receptor, which is the rate limiting step of CMA) and the proteasome are carefully modeled. The model is validated by simulation studies of known experimental overexpression data from SH-SY5Y cells and the unknown model parameters are estimated either computationally or by experimental fitting. The calibrated model is then tested under three hypothetical intervention scenarios and in all cases predicts increased cell viability that agrees with experimental evidence. The biomodel has been annotated and is made available in SBML format. CONCLUSIONS: The mathematical model presented here successfully simulates the dynamic phenomena of ASYN overexpression and oligomerization and predicts the biological system's behavior in a number of scenarios not used for model calibration. It allows, for the first time, to qualitatively estimate the protein levels that are capable of deregulating proteolytic homeostasis. In addition, it can help form new hypotheses for intervention that could be tested experimentally.
Note: The model contains reactions of species located in different compartments. If the model is applied using volume sizes unequal to one, an extension of the model might be reasonable to guarantee mass conservation. (part 1 of 2)